Pathway: L-lysine biosynthesis via DAP pathway
Organism: Bacillus cereus (strain B4264)

Class: Amino-acid biosynthesis

Sub-pathway: (S)-tetrahydrodipicolinate from L-aspartate
Step 4 of 4: 4-hydroxy-tetrahydrodipicolinate reductase, gene dapB (BCB4264_A1588), UniProt B7HHT6, EC 1.17.1.8
  (S)-2,3,4,5-tetrahydrodipicolinate + NAD(+) + H2O = (2S,4S)-4-hydroxy-2,3,4,5-tetrahydrodipicolinate + NADH + H(+) [RHEA:35323]
  (S)-2,3,4,5-tetrahydrodipicolinate + NADP(+) + H2O = (2S,4S)-4-hydroxy-2,3,4,5-tetrahydrodipicolinate + NADPH + H(+) [RHEA:35331]
  Location: Cytoplasm
  Function: Catalyzes the conversion of 4-hydroxy-tetrahydrodipicolinate (HTPA) to tetrahydrodipicolinate.
  Evidence for the pathway: by sequence model

Sub-pathway: LL-2,6-diaminopimelate from (S)-tetrahydrodipicolinate (acetylase route)
Step 1 of 3: 2,3,4,5-tetrahydropyridine-2,6-dicarboxylate N-acetyltransferase, gene dapH (BCB4264_A4084), UniProt B7H6W8, EC 2.3.1.89
  (S)-2,3,4,5-tetrahydrodipicolinate + acetyl-CoA + H2O = L-2-acetamido-6-oxoheptanedioate + CoA [RHEA:13085]
  Function: Catalyzes the transfer of an acetyl group from acetyl-CoA to tetrahydrodipicolinate.
  Evidence for the pathway: by sequence model
Step 3 of 3: N-acetyldiaminopimelate deacetylase, gene BCB4264_A4083, UniProt B7H6W7, EC 3.5.1.47
  N-acetyl-(2S,6S)-2,6-diaminopimelate + H2O = (2S,6S)-2,6-diaminopimelate + acetate [RHEA:20405]
  Evidence for the pathway: by sequence model

Sub-pathway: DL-2,6-diaminopimelate from LL-2,6-diaminopimelate
Step 1 of 1: Diaminopimelate epimerase, gene dapF (BCB4264_A5076), UniProt B7HBI0, EC 5.1.1.7
  (2S,6S)-2,6-diaminopimelate = meso-2,6-diaminopimelate [RHEA:15393]
  Location: Cytoplasm
  Function: Catalyzes the stereoinversion of LL-2,6-diaminopimelate (L,L-DAP) to meso-diaminopimelate (meso-DAP), a precursor of L-lysine and an essential component of the bacterial peptidoglycan.
  Evidence for the pathway: by sequence model
